Organism: Homo sapiens
Source: miRTarBase
Content: experimentally tested microRNA to target interactions; genes are those of the organism named

Repressed targets with strong evidence (4):
- FGFR1 (fibroblast growth factor receptor 1): Luciferase reporter assay, Western blotting, RNA-seq, qRT-PCR; PMID 31777550
- LLGL1 (LLGL scribble cell polarity complex component 1): Immunohistochemistry, Luciferase reporter assay, qRT-PCR, Western blot; PMID 26934648
- TNRC6A (trinucleotide repeat containing adaptor 6A): Luciferase reporter assay, Western blotting, qRT-PCR (site UUACACUCCCAAAUAGCGCCAUA); PMID 37976119
- ZEB1 (zinc finger E-box binding homeobox 1): Luciferase reporter assay, qRT-PCR, Western blot; PMID 26498682

Weak evidence from CLASH, PMID 23622248 (114):
ACTG1 ACTN4 AGAP3 AGO1 AGO2 AP1G1 ARCN1 ATP11B ATP11C ATP5F1B BLTP3A BTF3 CACNG8 CARS1 CBS CCDC74B CD46 CDC42EP1 CDKN2AIP CEBPG CNN3 CNOT3 CSNK1A1 CSNK2A1 CTC1
DDX39A DGCR8 EEF1A1 EIF4ENIF1 ELOVL1 EML4 G6PC3 GLMP GRK6 GRPEL1 GTF3C5 H1-2 H1-4 H2BC11 H2BC3 H2BC5 H2BC9 H3-3B H3C15 H3C2 H4C15 HACD1 HMGB1 HSPA1B IARS1
IMMT IPO13 IRS4 ISOC1 KIF1A KMT2C LBHD1 MCTS1 MGST1 MORF4L2 MRAS MRPL36 MSI2 MT-CO2 MT-CYB MT-ND1 MT-ND4 MXRA7 NDE1 NFAT5 NUP98 NXN PCSK7 PHF12 POLR2A
POM121 PRKAA1 QKI RAC1 RAP1GAP2 RNF152 RPL18A RPL21 RPL26 RPL27 RPL29 RPL32 RPL35A RPL4 RPS16 RPS29 RPS6 SAT1 SEC13 SEPTIN2 SERBP1 SLC12A6 SMAD2 SMAP2 SNX5
SRPK1 SUPT6H TAFAZZIN TCP1 TMED5 TMEM107 TUBA1B USP10 VPS37B YBX3 YIPF6 ZBTB4 ZBTB44 ZNF567

Weak evidence from HITS-CLIP, PMID 23313552 (6):
- RPS19 (ribosomal protein S19)
- STK4 (serine/threonine kinase 4)
- PPIL4 (peptidylprolyl isomerase like 4)
- GDPD5 (glycerophosphodiester phosphodiesterase domain containing 5)
- CHST6 (carbohydrate sulfotransferase 6)
- CAPZB (capping actin protein of muscle Z-line subunit beta)

Weak evidence from HITS-CLIP, PMID 23824327 (17):
- ADM2 (adrenomedullin 2)
- AGO3 (argonaute RISC catalytic component 3)
- ANKRD9 (ankyrin repeat domain 9)
- ATF7IP (activating transcription factor 7 interacting protein)
- FAM120AOS (family with sequence similarity 120 member A opposite strand)
- KDM2B (lysine demethylase 2B)
- MASTL (microtubule associated serine/threonine kinase like)
- MTA3 (metastasis associated 1 family member 3)
- NFE2L1 (NFE2 like bZIP transcription factor 1)
- NOM1 (nucleolar protein with MIF4G domain 1)
- PNPT1 (polyribonucleotide nucleotidyltransferase 1)
- SERF1B (small EDRK-rich factor 1B)
- SF3A1 (splicing factor 3a subunit 1)
- SLC31A1 (solute carrier family 31 member 1)
- VPS41 (VPS41 subunit of HOPS complex)
- ZBTB8A (zinc finger and BTB domain containing 8A)
- ZNF431 (zinc finger protein 431)

Weak evidence from PAR-CLIP, PMID 20371350 (1):
- HNRNPAB (heterogeneous nuclear ribonucleoprotein A/B)

Weak evidence from PAR-CLIP, PMID 22012620 (1):
- COX20 (cytochrome c oxidase assembly factor COX20)

Weak evidence from PAR-CLIP, PMID 23446348 (1):
- SRM (spermidine synthase)

Weak evidence from PAR-CLIP, PMID 26701625 (6):
BSG, CHST1, CYTH2, GCM1, GEN1, UBE2I

Weak evidence from PAR-CLIP, PMID 27292025 (11):
- PNPLA4 (patatin like domain 4, phospholipase and triacylglycerol lipase)
- LRRC1 (leucine rich repeat containing 1)
- GGCX (gamma-glutamyl carboxylase)
- PRPF38A (pre-mRNA processing factor 38A)
- LAT2 (linker for activation of T cells family member 2)
- GAN (gigaxonin)
- DOCK11 (dedicator of cytokinesis 11)
- GPR161 (G protein-coupled receptor 161)
- TMEM33 (transmembrane protein 33)
- QSOX1 (quiescin sulfhydryl oxidase 1)
- TMEM250 (transmembrane protein 250)

Weak evidence from Sequencing, PMID 20371350 (2):
- HOXA9 (homeobox A9)
- SLC7A1 (solute carrier family 7 member 1)

microRNA: hsa-miR-652-3p
